Type: phenotype
Organism: Homo sapiens

Curated causal relations that act on it:
- ACACA (Acetyl-CoA carboxylase 1) down-regulates [this phenotype] (indirect).
  Evidence (PMID 25343030; Homo sapiens, pulmonary artery smooth muscle cell): Leptin exerts an inhibitory effect on AMPK in the hypothalamus, thereby stimulating ACC and subsequently suppressing [this phenotype].
- MC4R (Melanocortin receptor 4) down-regulates [this phenotype] (indirect).
  Evidence (PMID 33094623; Homo sapiens, hypothalamus): Enhanced melanocortin signaling in the hypothalamus results in both decreased [this phenotype] and increased energy expenditure. Adipose tissue derived hormone leptin induces negative energy balance by stimulating α-MSH and melanocortin-4 receptor (MC4R) (Friedman 1997, Kask et al. 1998). Increased melanocortin signaling in hypotalamus leads not only to decreased [this phenotype] but also increases sympathetic nervous system outflow to skeletal muscle, energy expenditure and physical activity
- NPY (Pro-neuropeptide Y) down-regulates [this phenotype] (indirect).
  Evidence (PMID 10195157; Homo sapiens, hypothalamus): Neuropeptide Y (NPY) stimulates [this phenotype] and promotes weight gain, whereas melanocortins have the opposite effect.

Regulated entity: Food intake
Identifier: SIGNOR-PH152